Organism: Shewanella piezotolerans WP3
Source: RegPrecise 3
Regulator type: RNA regulatory element
Size: 4 genes in 1 operons
Method: comparative genomics reconstruction; positions are relative to the first gene's start codon

Regulated operons:
Operon leuA-leuB-leuC-leuD
  Element: ACCATTTATGAAGCG... at -192 (score 21.2)
  leuA (swp_2213): 2-isopropylmalate synthase (EC 2.3.3.13)
  leuB (swp_2214): 3-isopropylmalate dehydrogenase (EC 1.1.1.85)
  leuC (swp_2215): 3-isopropylmalate dehydratase large subunit (EC 4.2.1.33)
  leuD (swp_2216): 3-isopropylmalate dehydratase small subunit (EC 4.2.1.33)

Regulon: Leu_leader regulon
Biological process: Branched-chain amino acid biosynthesis
Regulator family: RF00512
Regulog: Leu_leader - Shewanellaceae
